MNXR170150: UDP-3-O-(3-hydroxymyristoyl)glucosamine N-acyltransferase

Reaction: holo-[ACP] (MNXM1091285) + a UDP-2-N,3-O-bis[(3R)-3-hydroxyacyl]-alpha-D-glucosamine (MNXM742122) = a (3R)-hydroxyacyl-[ACP] (MNXM1091346) + a UDP-3-O-[(3R)-3-hydroxyacyl]-alpha-D-glucosamine (MNXM742121)
Not balanced or not checked.
Compounds:
- holo-[ACP] (MNXM1091285; rheaG:9685)
- a UDP-2-N,3-O-bis[(3R)-3-hydroxyacyl]-alpha-D-glucosamine (MNXM742122; chebi:137748), C21H29N3O20P2*2, charge -2, SMILES [*][C@@H](O)CC(=O)N[C@H]1[C@@H](OP(=O)([O-])OP(=O)([O-])OC[C@H]2O[C@@H](N3C=CC(=O)NC3=O)[C@H](O)[C@@H]2O)O[C@H](CO)[C@@H](O)[C@@H]1OC(=O)C[C@@H]([*])O
- a (3R)-hydroxyacyl-[ACP] (MNXM1091346; rheaG:9945)
- a UDP-3-O-[(3R)-3-hydroxyacyl]-alpha-D-glucosamine (MNXM742121; chebi:137740), C18H27N3O18P2*, charge -1, SMILES [*][C@@H](O)CC(=O)O[C@@H]1[C@@H]([NH3+])[C@@H](OP(=O)([O-])OP(=O)([O-])OC[C@H]2O[C@@H](N3C=CC(=O)NC3=O)[C@H](O)[C@@H]2O)O[C@H](CO)[C@H]1O
EC numbers: 2.3.1.191 (UDP-3-O-(3-hydroxymyristoyl)glucosamine N-acyltransferase)

The same reaction in each source database:
- Rhea 53836: a UDP-3-O-[(3R)-3-hydroxyacyl]-alpha-D-glucosamine + a (3R)-hydroxyacyl-[ACP] = a UDP-2-N,3-O-bis[(3R)-3-hydroxyacyl]-alpha-D-glucosamine + holo-[ACP] + H(+)
